MNXR194296: reaction in the MetaNetX namespace

Reaction: 2-hydroxyethane-1-sulfonate [side 1] + Na(+) [side 1] = 2-hydroxyethane-1-sulfonate [side 2] + Na(+) [side 2]
Mass and charge balanced. Transport between compartments.
Compounds:
- 2-hydroxyethane-1-sulfonate (MNXM1630; chebi:61904), C2H5O4S, charge -1, SMILES O=S(=O)([O-])CCO
- Na(+) (MNXM27; chebi:29101), Na, charge 1, SMILES [Na+]

The same reaction in each source database:
- Rhea 64584: 2-hydroxyethane-1-sulfonate(out) + Na(+)(out) = 2-hydroxyethane-1-sulfonate(in) + Na(+)(in)
